Curated chemical-gene interactions, Comparative Toxicogenomics Database
Organism: Chlorocebus aethiops

Interactions in context:
- ENOX2 results in increased susceptibility to the compound (PMID 15706060)

Effects on cell and tissue processes:
- the compound inhibits the reaction [Shiga Toxin 1 results in decreased cellular metabolic process], in Vero Cells (PMID 36535555)
- the compound affects defense response to virus, in Vero Cells (PMID 23182741)

Compound: epigallocatechin gallate (MeSH C045651)
